Organism: Homo sapiens
Source: CollecTRI2
Regulator class: transcription cofactor
Content: signed links from curated resources and from text mining of abstracts (ExTRI2); counts in brackets are statements of an increase or a decrease

Activated targets (6):
- CPT1A (carnitine palmitoyltransferase 1A): ExTRI2 (3 up, 0 down); PMID 37737489
- KLF2 (KLF transcription factor 2): ExTRI2 (3 up, 0 down); PMID 26195219, 33767776, 31186082
- ABCA1 (ATP binding cassette subfamily A member 1): ExTRI2 (2 up, 0 down); PMID 26195219
- CCN2 (cellular communication network factor 2): ExTRI2 (4 up, 0 down); PMID 31559693
- VEGFA (vascular endothelial growth factor A): ExTRI2 (5 up, 0 down); PMID 21887377, 20702774
- VGLL4 (vestigial like family member 4): ExTRI2; PMID 31538665

Repressed targets (19):
- CDKN1A (cyclin dependent kinase inhibitor 1A): ExTRI2 (0 up, 2 down); PMID 19042971
- BAX (BCL2 associated X, apoptosis regulator): ExTRI2; PMID 19042971
- IL2 (interleukin 2): ExTRI2; PMID 21576369
- HNF4A (hepatocyte nuclear factor 4 alpha): ExTRI2 (0 up, 2 down); PMID 9624989, 35609419
- IL2RA (interleukin 2 receptor subunit alpha): ExTRI2 (0 up, 2 down); PMID 27286791
- ETV6 (ETS variant transcription factor 6): ExTRI2; PMID 35865523
- RUNX1 (RUNX family transcription factor 1): ExTRI2; PMID 35865523
- CD69 (CD69 molecule): ExTRI2 (0 up, 2 down); PMID 27286791
- CD274 (CD274 molecule): ExTRI2; PMID 30396996, 27463676
- STAT5A (signal transducer and activator of transcription 5A): ExTRI2; PMID 34451894
- FLI1 (Fli-1 proto-oncogene, ETS transcription factor): ExTRI2; PMID 35865523
- GFAP (glial fibrillary acidic protein): ExTRI2; PMID 30131248
- IRF2 (interferon regulatory factor 2): ExTRI2; PMID 35865523
- TGFB1 (transforming growth factor beta 1): ExTRI2; PMID 27286791
- IL4 (interleukin 4): ExTRI2 (0 up, 2 down); PMID 21576369, 27286791
- NFATC2 (nuclear factor of activated T cells 2): ExTRI2; PMID 21576369
- IKZF1 (IKAROS family zinc finger 1): ExTRI2; PMID 35865523
- ATF3 (activating transcription factor 3): ExTRI2 (0 up, 4 down); PMID 31529495
- STAT1 (signal transducer and activator of transcription 1): ExTRI2 (0 up, 2 down); PMID 34451894

Targets with no sign in the literature, given a negative sign by the database's default rules (1):
- IL17A (interleukin 17A): ExTRI2; PMID 27286791

Regulator: IRF2BP2 (interferon regulatory factor 2 binding protein 2)
